Organism: Pseudomonas aeruginosa PAO1
Location: Cytoplasmic
General function: benzoate catabolic process, metabolic process
Specific function: 4-hydroxybenzoate 3-monooxygenase activity, oxidoreductase activity

## Reactions
4-hydroxybenzoate + NADPH + oxygen + H+ => protocatechuate + NADP+ + H2O

## Gene Ontology
Function: 4-hydroxybenzoate 3-monooxygenase activity; oxidoreductase activity
Process: benzoate catabolic process; metabolic process

Protein: p-hydroxybenzoate hydroxylase (pobA, PA0247)